VIM-2 (cpd36483) in ModelSEED biochemistry

formula C45H73N3O33R, charge -1; SMILES *O[C@@H]1O[C@H](CO)[C@@H](O[C@@H]2O[C@H](CO)[C@H](O)[C@H](O[C@@H]3O[C@H](CO)[C@@H](O[C@@H]4O[C@H](CO)[C@H](O)[C@H](O[C@@]5(C(=O)[O-])C[C@H](O)[C@@H](NC(C)=O)[C@H]([C@H](O)[C@H](O)CO)O5)[C@H]4O)[C@H](O)[C@H]3NC(C)=O)[C@H]2O)[C@H](O[C@@H]2O[C@@H](C)[C@@H](O)[C@@H](O)[C@@H]2O)[C@H]1NC(C)=O

Synonyms: NeuNAca2->3Galbetal->4GlcNAcbeta1->3Galbetal->4[Fuca(l->3)GlcNAc]-R; a VIM-2 epitope; alphaNeuNAc-(2->3)-betaGal-(1->4)-betaGlcNAc-(1->3)-betaGal-(1->4)-[alphaFuc-(1->3)-betaGlcNAc]-R

MetaCyc VIM-2

Formed in:
- GDP-beta-L-fucose + CPD-19517 <=> GDP + H+ + VIM-2 (rxn41982, EC 2.4.1.152)
Consumed in:
- GDP-beta-L-fucose + VIM-2 <=> GDP + H+ + Difucosyl-sialyl-Lewis-X (rxn46684)